# 4-hydroxybenzoyl-CoA reductase subunit gamma
KEGG ortholog K04107
Symbol: hcrC, hbaB
EC: 1.1.7.1

Reactions catalysed
- 4-Hydroxybenzoyl-CoA + Reduced ferredoxin <=> Benzoyl-CoA + Oxidized ferredoxin + H2O (R05316)

Pathways
- Benzoate degradation (map00362)
- Aminobenzoate degradation (map00627)
- Metabolic pathways (map01100)
- Microbial metabolism in diverse environments (map01120)
- Degradation of aromatic compounds (map01220)

Functional classification
- Enzymes > 1. Oxidoreductases > 1.1  Acting on the CH-OH group of donors > 1.1.7  With an iron-sulfur protein as acceptor > 1.1.7.1  4-hydroxybenzoyl-CoA reductase

Cross-references
- GO: 0018525

References
- Gibson J et al. 4-hydroxybenzoyl coenzyme A reductase (dehydroxylating) is required for anaerobic degradation of 4-hydroxybenzoate by Rhodopseudomonas palustris and shares features with molybdenum-containing hydroxylases. J Bacteriol 179:634-42 (1997) PMID:9006014
- Breese K and Fuchs G. 4-Hydroxybenzoyl-CoA reductase (dehydroxylating) from the denitrifying bacterium Thauera aromatica--prosthetic groups, electron donor, and genes of a member of the molybdenum-flavin-iron-sulfur proteins. Eur J Biochem 251:916-23 (1998) PMID:9490068
